DIPHTINE (cpd26874) in ModelSEED biochemistry

formula C13H21R2N4O3+, charge 1; SMILES *[NH2+][C@@H](Cc1c[nH]c(CC[C@@H](C(=O)[O-])[N+](C)(C)C)n1)C(*)=O

Synonyms: 2-[(3S)-3-carboxylato-3-(trimethylammonio)propyl]-L-histidine residue; a [translation elongation factor 2]-diphthine; a diphthine in eEF-2; a diphthine-[translation elongation factor 2]; diphthine residue

MetaCyc DIPHTINE; ChEBI 82696

Formed in:
- S-Adenosyl-L-methionine + 3-carboxy-3-dimethylammonio-propyl-L-his <=> S-Adenosyl-homocysteine + DIPHTINE (rxn21738, EC 2.1.1.98)
- H2O + Diphthine-methyl-ester-EF2 <=> H+ + Methanol + DIPHTINE (rxn44006, EC 3.1.1.97)
- 3 S-Adenosyl-L-methionine + 2-(3-Carboxy-3-aminopropyl)-L-histidine <=> 3 S-Adenosyl-homocysteine + 3 H+ + DIPHTINE (rxn45165, EC 2.1.1.98)
Consumed in:
- ATP + NH3 + DIPHTINE <=> ADP + Phosphate + H+ + DIPHTHAMIDE (rxn19570, EC 6.3.1.14)
- ATP + NH3 + DIPHTINE <=> PPi + AMP + H+ + DIPHTHAMIDE (rxn45614, EC 6.3.1.14)